ModelSEED model template for Gram-positive bacteria, version 7. Each reaction is followed by the functional roles that bring it into a model.

NAD + CoA + Acetaldehyde <=> NADH + Acetyl-CoA + H+ (rxn00171; conditional)
  requires: Acetaldehyde dehydrogenase (acetylating) (EC 1.2.1.10) OR Acetaldehyde dehydrogenase (EC 1.2.1.10) OR Alcohol dehydrogenase (EC 1.1.1.1)
Acetyl-CoA + L-Phenylalanine => CoA + H+ + N-Acetyl-L-phenylalanine (rxn00492; conditional)
H2O + ATP + L-Phenylalanine => PPi + AMP + 2 H+ + D-Phenylalanine (rxn00485; conditional)
2-Oxoglutarate + D-Phenylalanine <=> Phenylpyruvate + D-Glutamate (rxn01156; conditional)
O2 + Phenylpyruvate => CO2 + 2-Hydroxyphenylacetate (rxn00999; conditional)
  requires: 4-hydroxyphenylpyruvate dioxygenase (EC 1.13.11.27)
O2 + L-Phenylalanine => H2O + CO2 + 2-Phenylacetamide (rxn00489; conditional)
L-Phenylalanine <=> NH3 + (E)-Cinnamate (rxn00495; conditional)
NADH + Acetate + 2 H+ + Benzoate <=> 2 H2O + NAD + (E)-Cinnamate (rxn01039; gapfilling)
H2O + Hippurate <=> Glycine + Benzoate (rxn01037; conditional)
L-Phenylalanine + H+ => CO2 + Phenethylamine (rxn00497; conditional)
  requires: Aromatic-L-amino-acid decarboxylase (EC 4.1.1.28)
H2O + O2 + Phenethylamine => NH3 + H2O2 + alpha-Tolualdehyde (rxn01903; conditional)
H2O + NAD + alpha-Tolualdehyde <=> NADH + H+ + PACT (rxn01840; conditional)
  requires: Phenylacetaldehyde dehydrogenase (EC 1.2.1.39)
ATP + CoA + PACT => PPi + AMP + 2 H+ + Phenylacetyl-CoA (rxn01842; conditional)
  requires: Phenylacetate-coenzyme A ligase (EC 6.2.1.30) PaaF OR Phenylacetate-coenzyme A ligase (EC 6.2.1.30)
L-Glutamine + Phenylacetyl-CoA => CoA + H+ + alpha-N-Phenylacetyl-L-glutamine (rxn01878; conditional)
Pyruvate + Acetaldehyde <=> 4-Hydroxy-2-oxovalerate (rxn00540; conditional)
  requires: 4-hydroxy-2-oxovalerate aldolase (EC 4.1.3.-) OR 4-hydroxy-2-oxovalerate aldolase (EC 4.1.3.39)
H2O + Oxopent-4-enoate => 4-Hydroxy-2-oxovalerate (rxn01893; conditional)
  requires: 2-keto-4-pentenoate hydratase (EC 4.2.1.-) OR 2-keto-4-pentenoate hydratase (EC 4.2.1.80)
NAD + PLCT <=> NADH + H+ + Phenylpyruvate (rxn00997; conditional)
H+ + Phenylpyruvate => CO2 + alpha-Tolualdehyde (rxn01003; conditional)
H2O + NADP + alpha-Tolualdehyde <=> NADPH + H+ + PACT (rxn01841; conditional)
H2O + H+ + 2-Phenylacetamide <=> NH3 + PACT (rxn01843; conditional)
  requires: Aliphatic amidase amiE (EC 3.5.1.4)
NADP + PLCT <=> NADPH + H+ + Phenylpyruvate (rxn00998; conditional)
Phenylpyruvate <=> enol-Phenylpyruvate (rxn01004; conditional)
S-Adenosyl-L-methionine + Caffeoyl-CoA <=> S-Adenosyl-homocysteine + H+ + Feruloyl-CoA (rxn01426; conditional)
H2O + H+ + Feruloyl-CoA <=> 4-Hydroxy-3-methoxyphenyl-beta-hydroxypropionyl-CoA (rxn04024; conditional)
  requires: trans-feruloyl-CoA hydratase (EC 4.2.1.101)
4-Hydroxy-3-methoxyphenyl-beta-hydroxypropionyl-CoA <=> Acetyl-CoA + H+ + Vanillin (rxn04025; conditional)
  requires: trans-feruloyl-CoA hydratase (EC 4.2.1.101)
Acetyl-CoA + 5 H+ + Succinyl-CoA => CoA + 3-Oxoadipyl-CoA (rxn00598; conditional)
  requires: diaminobutyrate acetyltransferase (EC 2.3.1.178) AND 3-oxoadipyl-CoA thiolase (EC 2.3.1.174)
NAD + 4 H+ + (3S)-3-Hydroxyadipyl-CoA <=> NADH + 3-Oxoadipyl-CoA (rxn04750; conditional)
  requires: Enoyl-CoA hydratase [isoleucine degradation] (EC 4.2.1.17) AND 3-hydroxyacyl-CoA dehydrogenase (EC 1.1.1.35)
NAD + 2-phenylethanol <=> NADH + H+ + alpha-Tolualdehyde (rxn01902; conditional)
NADH + O2 + H+ + Dihydro-3-coumaric acid => H2O + NAD + 2,3-Dihydroxyphenylpropanoate (rxn04601; conditional)
  requires: 3-(3-hydroxy-phenyl)propionate hydroxylase (EC 1.14.13.-) OR 3-(3-hydroxyphenyl)propanoate hydroxylase (EC 1.14.13.127)
O2 + 2,3-Dihydroxyphenylpropanoate => H+ + 2-Hydroxy-6-oxonona-2,4-diene-1,9-dioate (rxn03038; conditional)
  requires: 3-carboxyethylcatechol 2,3-dioxygenase (EC 1.13.11.16)
H2O + 2-Hydroxy-6-oxonona-2,4-diene-1,9-dioate => Succinate + H+ + Oxopent-4-enoate (rxn01895; conditional)
  requires: 2-hydroxy-6-ketonona-2,4-dienedioic acid hydrolase (EC 3.7.1.-) OR 2-hydroxy-6-oxonona-2,4-dienedioate hydrolase (EC 3.7.1.14) OR 2-hydroxy-6-oxo-6-phenylhexa-2,4-dienoate hydrolase (EC 3.7.1.-)
NADH + O2 + H+ + 3-Coumaric acid => H2O + NAD + 2,3-dihydroxicinnamic acid (rxn04602; conditional)
  requires: 3-(3-hydroxy-phenyl)propionate hydroxylase (EC 1.14.13.-) OR 3-(3-hydroxyphenyl)propanoate hydroxylase (EC 1.14.13.127) OR putative oxygenase
O2 + 2,3-dihydroxicinnamic acid => H+ + 2-Hydroxy-6-ketononatrienedioate (rxn04603; conditional)
  requires: 3-carboxyethylcatechol 2,3-dioxygenase (EC 1.13.11.16)
H2O + 2-Hydroxy-6-ketononatrienedioate => H+ + Fumarate + Oxopent-4-enoate (rxn04604; conditional)
  requires: 2-hydroxy-6-ketonona-2,4-dienedioic acid hydrolase (EC 3.7.1.-) OR 2-hydroxy-6-oxonona-2,4-dienedioate hydrolase (EC 3.7.1.14) OR 2-hydroxy-6-oxo-6-phenylhexa-2,4-dienoate hydrolase (EC 3.7.1.-)
S-Adenosyl-L-methionine + Cathine <=> S-Adenosyl-homocysteine + H+ + (+)-Pseudoephedrine (rxn12110; conditional)
S-Adenosyl-L-methionine + Norephedrine <=> S-Adenosyl-homocysteine + H+ + Ephedrine (rxn12112; conditional)
NAD + Ephedrine <=> NADH + 2 H+ + (R)-2-Methylimino-1-phenylpropan-1-ol (rxn02580; conditional)
CoA + 3-Oxo-5,6-dehydrosuberyl-CoA + H+ <=> Acetyl-CoA + 5-Carboxy-2-pentenoyl-CoA (rxn16680; conditional)
  requires: 1,2-epoxyphenylacetyl-CoA isomerase (EC 5.3.3.18) OR 3-oxo-5,6-dehydrosuberyl-CoA thiolase (EC 2.3.1.223)
Acetyl-CoA + D-Phenylalanine => CoA + H+ + N-Acetyl-D-phenylalanine (rxn02754; conditional)
NADH + Acetate + 2 H+ + 4-Hydroxybenzoate <=> 2 H2O + NAD + 4-Coumarate (rxn00970; gapfilling)
ATP + CoA + 4-Coumarate => PPi + AMP + H+ + 4-Coumaroyl-CoA (rxn01182; conditional)
NADH + H+ + (E)-Cinnamate <=> NAD + Phenylpropanoate (rxn01610; conditional)
NADH + O2 + H+ + Phenylpropanoate => NAD + cis-3-(3-carboxyethyl)-3,5-cyclohexadiene-1,2-diol (rxn04597; conditional)
  requires: 3-phenylpropionate dioxygenase, alpha subunit (EC 1.14.12.19) AND 3-phenylpropionate dioxygenase ferredoxin subunit AND 3-phenylpropionate dioxygenase ferredoxin--NAD(+) reductase component (EC 1.18.1.3) AND 3-phenylpropionate dioxygenase, beta subunit (EC 1.14.12.19)
NAD + cis-3-(3-carboxyethyl)-3,5-cyclohexadiene-1,2-diol <=> NADH + H+ + 2,3-Dihydroxyphenylpropanoate (rxn04599; conditional)
  requires: 2,3-dihydroxy-2,3-dihydro-phenylpropionate dehydrogenase (EC 1.3.1.-) OR 2,3-dihydroxy-2,3-dihydro-phenylpropionate dehydrogenase (EC 1.3.1.87)
NADPH + O2 + H+ + (E)-Cinnamate => H2O + NADP + 4-Coumarate (rxn01611; conditional)
NADPH + O2 + H+ + (E)-Cinnamate => H2O + NADP + trans-2-Hydroxycinnamate (rxn01612; conditional)
NAD + Melilotate <=> NADH + H+ + trans-2-Hydroxycinnamate (rxn02633; conditional)
NADH + O2 + H+ + Melilotate => H2O + NAD + 2,3-Dihydroxyphenylpropanoate (rxn02416; conditional)
  requires: melilotate 3-monooxygenase (EC 1.14.13.4)
NAD + CoA + Benzoylformate <=> NADH + CO2 + Benzoyl-CoA (rxn01772; conditional)
Glycine + Benzoyl-CoA => CoA + H+ + Hippurate (rxn01773; conditional)
NADH + O2 + PACT => H2O + NAD + 2-Hydroxyphenylacetate (rxn03783; conditional)
Glycine + Phenylacetyl-CoA => CoA + H+ + Phenylacetylglycine (rxn04073; conditional)
NADH + O2 + H+ + (E)-Cinnamate => NAD + cis-3-(3-Carboxyethenyl)-3,5-cyclohexadiene-1,2-diol (rxn04598; conditional)
  requires: 3-phenylpropionate dioxygenase ferredoxin subunit AND 3-phenylpropionate dioxygenase, beta subunit (EC 1.14.12.19) AND 3-phenylpropionate dioxygenase, alpha subunit (EC 1.14.12.19)
NAD + cis-3-(3-Carboxyethenyl)-3,5-cyclohexadiene-1,2-diol <=> NADH + H+ + 2,3-dihydroxicinnamic acid (rxn04600; conditional)
  requires: 2,3-dihydroxy-2,3-dihydro-phenylpropionate dehydrogenase (EC 1.3.1.-) OR 2,3-dihydroxy-2,3-dihydro-phenylpropionate dehydrogenase (EC 1.3.1.87)
H2O + 5-Carboxy-2-pentenoyl-CoA <=> H+ + (3S)-3-Hydroxyadipyl-CoA (rxn04751; conditional)
  requires: 2,3-dehydroadipyl-CoA hydratase (EC 4.2.1.17)
H2O + H+ + 2 Chinone + Phenylacetyl-CoA <=> 2 Quinol + Phenylglyoxylyl-CoA (rxn04999; conditional)
H2O + Phenylglyoxylyl-CoA => CoA + 2 H+ + Benzoylformate (rxn05047; conditional)
NADPH + O2 + H+ + Phenylacetyl-CoA => H2O + NADP + 2-(1,2-Epoxy-1,2-dihydrophenyl)acetyl-CoA (rxn16679; conditional)
  requires: 1,2-phenylacetyl-CoA epoxidase, subunit B (EC 1.14.13.149) AND 1,2-phenylacetyl-CoA epoxidase, subunit D (EC 1.14.13.149) AND 1,2-phenylacetyl-CoA epoxidase, subunit E (EC 1.14.13.149) AND 1,2-phenylacetyl-CoA epoxidase, subunit C (EC 1.14.13.149) AND 1,2-phenylacetyl-CoA epoxidase, subunit A (EC 1.14.13.149)

Name of this pathway: Phenylalanine metabolism